AQR-ISY1-PPIE-PRPF19-XAB2-ZNF830 complex
Homo sapiens, CORUM

During gel filtration analysis the protein complex was included in the 0.5-MDa fraction.

Functions: mRNA splicing, via spliceosome; nucleus; transcription-coupled nucleotide-excision repair; mRNA transcription
Cell line: HeLa cells
Purification: anti tag coimmunoprecipitation; molecular sieving; ion exchange chromatography
Reference: PMID 17981804

Subunits (6):
- PRPF19 (pre-mRNA processing factor 19): Pre-mRNA-processing factor 19
- ISY1 (ISY1 spliceosome associated protein): Pre-mRNA-splicing factor ISY1 homolog
- XAB2 (XPA binding protein 2): Pre-mRNA-splicing factor SYF1
- ZNF830 (zinc finger protein 830): Zinc finger protein 830
- PPIE (peptidylprolyl isomerase E): Peptidyl-prolyl cis-trans isomerase E
- AQR (aquarius intron-binding spliceosomal factor): RNA helicase aquarius
